MNXR181562: alcohol dehydrogenase [NAD(P)+]

Reaction: H(+) + abieta-7,13-dien-18-al + NADPH = NADP(+) + levopimaradienol
Mass and charge balanced.
Compounds:
- H(+) (MNXM1; mnx:PROTON), H, charge 1, SMILES [H+]
- abieta-7,13-dien-18-al (MNXM490943; chebi:29509), C20H30O, charge 0, SMILES CC(C)C1=CC2=CC[C@@H]3[C@](C)(CCC[C@@]3(C)C=O)[C@H]2CC1
- NADPH (MNXM738702; chebi:57783), C21H26N7O17P3, charge -4, SMILES NC(=O)C1=CN([C@@H]2O[C@H](COP(=O)([O-])OP(=O)([O-])OC[C@H]3O[C@@H](N4C=NC5=C4N=CN=C5N)[C@H](OP(=O)([O-])[O-])[C@@H]3O)[C@@H](O)[C@H]2O)C=CC1
- NADP(+) (MNXM5; chebi:58349), C21H25N7O17P3, charge -3, SMILES NC(=O)C1=CC=C[N+]([C@@H]2O[C@H](COP(=O)([O-])OP(=O)([O-])OC[C@H]3O[C@@H](N4C=NC5=C4N=CN=C5N)[C@H](OP(=O)([O-])[O-])[C@@H]3O)[C@@H](O)[C@H]2O)=C1
- levopimaradienol (MNXM734877; metacycM:CPD-8705), C20H32O, charge 0, SMILES CC(C)C1=CC[C@H]2C(=C1)CCC1[C@](C)(CO)CCC[C@@]12C
EC numbers: 1.1.1.71 (alcohol dehydrogenase [NAD(P)(+)])

The same reaction in each source database:
- ModelSEED rxn36236 (alcohol dehydrogenase [NAD(P)+]; ALCOHOL-DEHYDROGENASE-NADP+-RXN.c.metaexp.CPD-8693_CPD-8705_NADP_NADPH; alcohol dehydrogenase [NAD(P)]; alcohol:NAD(P)+ oxidoreductase; aldehyde reductase (NADPH/NADH); retinal reductase): NADP + levopimaradienol = NADPH + H+ + Abietal
